sterculate biosynthesis (MetaCyc pathway; reactions matched in BKMS-react)

1. S-adenosyl-L-methionine + [phospholipid]-oleate = [phospholipid]-9,10-methyleneoctadecanoate + S-adenosyl-L-homocysteine + H+
   enzyme: cyclopropane-fatty-acyl-phospholipid synthase (EC 2.1.1.79) [Escherichia coli K-12 cfa]
   note: natural substrates
   ids: MetaCyc RXN-7421
2. [phospholipid]-9,10-methyleneoctadecanoate + dioxygen + reduced two electron carrier = [phospholipid]-sterculate + H2O + oxidized electron carrier
   enzyme:  (EC 1.14.19)
   note: natural substrates, generic
   ids: MetaCyc RXN-7422
Gene names in square brackets are Swiss-Prot proteins with that EC number.